iECs_1301: Purine and Pyrimidine Biosynthesis
Organism: Escherichia coli O157:H7 str. Sakai
26 reactions and 22 genes.

reaction | equation | compartment | EC | gene rule | PMID
AIRC3: Phosphoribosylaminoimidazole carboxylase (mutase rxn) | 5-amino-1-(5-phospho-D-ribosyl)imidazole-4-carboxylate <-> 5-phosphoribosyl-5-carboxyaminoimidazole | cytosol | 5.4.99.18 | ECs0585 | -
CTPS2: CTP synthase (glutamine) | ATP + L-Glutamine + H2O + UTP -> ADP + CTP + L-Glutamate + 2 H+ + Phosphate | cytosol | 6.3.4.2 | ECs3640 | -
ASPCT: Aspartate carbamoyltransferase | L-Aspartate + Carbamoyl phosphate -> N-Carbamoyl-L-aspartate + H+ + Phosphate | cytosol | 2.1.3.2 | (ECs5221 and ECs5222) or ECs5222 | -
DHORTS: Dihydroorotase | (S)-Dihydroorotate + H2O <-> N-Carbamoyl-L-aspartate + H+ | cytosol | 3.5.2.3 | ECs1440 | -
DHORD2: Dihydoorotic acid dehydrogenase (quinone8) | (S)-Dihydroorotate + Ubiquinone-8 -> Orotate + Ubiquinol-8 | cytosol | - | ECs1029 | -
ORPT: Orotate phosphoribosyltransferase | Orotidine 5'-phosphate + Diphosphate <-> Orotate + 5-Phospho-alpha-D-ribose 1-diphosphate | cytosol | 2.4.2.10 | ECs4517 | -
GLUPRT: Glutamine phosphoribosyldiphosphate amidotransferase | L-Glutamine + H2O + 5-Phospho-alpha-D-ribose 1-diphosphate -> L-Glutamate + Diphosphate + 5-Phospho-beta-D-ribosylamine | cytosol | 2.4.2.14 | ECs3196 | -
PRAGSr: Phosphoribosylglycinamide synthase | ATP + Glycine + 5-Phospho-beta-D-ribosylamine <-> ADP + N1-(5-Phospho-D-ribosyl)glycinamide + H+ + Phosphate | cytosol | 6.3.4.13 | ECs4928 | -
GARFT: Phosphoribosylglycinamide formyltransferase | 10-Formyltetrahydrofolate + N1-(5-Phospho-D-ribosyl)glycinamide <-> N2-Formyl-N1-(5-phospho-D-ribosyl)glycinamide + H+ + 5,6,7,8-Tetrahydrofolate | cytosol | 2.1.2.2 | ECs3362 | -
PRFGS: Phosphoribosylformylglycinamidine synthase | ATP + N2-Formyl-N1-(5-phospho-D-ribosyl)glycinamide + L-Glutamine + H2O -> ADP + 2-(Formamido)-N1-(5-phospho-D-ribosyl)acetamidine + L-Glutamate + H+ + Phosphate | cytosol | 6.3.5.3 | ECs3423 | -
PRAIS: Phosphoribosylaminoimidazole synthase | ATP + 2-(Formamido)-N1-(5-phospho-D-ribosyl)acetamidine -> ADP + 5-amino-1-(5-phospho-D-ribosyl)imidazole + 2 H+ + Phosphate | cytosol | 6.3.3.1 | ECs3361 | -
AIRC2: Phosphoribosylaminoimidazole carboxylase | 5-amino-1-(5-phospho-D-ribosyl)imidazole + ATP + Bicarbonate -> 5-phosphoribosyl-5-carboxyaminoimidazole + ADP + H+ + Phosphate | cytosol | 6.3.4.18 | ECs0584 | -
AICART: Phosphoribosylaminoimidazolecarboxamide formyltransferase | 10-Formyltetrahydrofolate + 5-Amino-1-(5-Phospho-D-ribosyl)imidazole-4-carboxamide <-> 5-Formamido-1-(5-phospho-D-ribosyl)imidazole-4-carboxamide + 5,6,7,8-Tetrahydrofolate | cytosol | 2.1.2.3 | ECs4929 | -
IMPC: IMP cyclohydrolase | H2O + IMP <-> 5-Formamido-1-(5-phospho-D-ribosyl)imidazole-4-carboxamide | cytosol | 2.1.2.3, 3.5.4.10 | ECs4929 | -
GART: GAR transformylase-T | ATP + Formate + N1-(5-Phospho-D-ribosyl)glycinamide -> ADP + N2-Formyl-N1-(5-phospho-D-ribosyl)glycinamide + H+ + Phosphate | cytosol | 2.1.2.- | ECs2559 | -
DHORD5: Dihydroorotic acid (menaquinone-8) | (S)-Dihydroorotate + Menaquinone 8 -> Menaquinol 8 + Orotate | cytosol | - | ECs1029 | -
OMPDC: Orotidine-5'-phosphate decarboxylase | H+ + Orotidine 5'-phosphate -> CO2 + UMP | cytosol | 4.1.1.23 | ECs1854 | -
PRASCSi_copy1: Phosphoribosylaminoimidazolesuccinocarboxamide synthase | 5-amino-1-(5-phospho-D-ribosyl)imidazole-4-carboxylate + L-Aspartate + ATP -> (S)-2-[5-Amino-1-(5-phospho-D-ribosyl)imidazole-4-carboxamido]succinate + ADP + H+ + Phosphate | cytosol | 6.3.2.6 | ECs3338 | -
ADSL2r: Adenylosuccinate lyase | (S)-2-[5-Amino-1-(5-phospho-D-ribosyl)imidazole-4-carboxamido]succinate <-> 5-Amino-1-(5-Phospho-D-ribosyl)imidazole-4-carboxamide + Fumarate | cytosol | 4.3.2.2 | ECs1603 | -
ADSL1r: Adenylsuccinate lyase | N6-(1,2-Dicarboxyethyl)-AMP <-> AMP + Fumarate | cytosol | 4.3.2.2 | ECs1603 | -
DHORDfum: Fumarate dependent DHORD | (S)-Dihydroorotate + Fumarate -> Orotate + Succinate | cytosol | 1.3.98.1 | - | -
PRASCSi_copy2: Phosphoribosylaminoimidazolesuccinocarboxamide synthase | 5-amino-1-(5-phospho-D-ribosyl)imidazole-4-carboxylate + L-Aspartate + ATP <-> (S)-2-[5-Amino-1-(5-phospho-D-ribosyl)imidazole-4-carboxamido]succinate + ADP + H+ + Phosphate | cytosol | 6.3.2.6 | ECs3338 | -
ADSS: Adenylosuccinate synthase | L-Aspartate + GTP + IMP -> N6-(1,2-Dicarboxyethyl)-AMP + GDP + 2 H+ + Phosphate | cytosol | 6.3.4.4 | ECs5153 | -
GMPR: GMP reductase | GMP + 2 H+ + NADPH -> IMP + NADP+ + Ammonium | cytosol | 1.7.1.7 | ECs0108 | -
IMPD: IMP dehydrogenase | H2O + IMP + NAD+ -> H+ + NADH + Xanthosine 5'-phosphate | cytosol | 1.1.1.205 | ECs3370 | -
GMPS2: GMP synthase | ATP + L-Glutamine + H2O + Xanthosine 5'-phosphate -> AMP + L-Glutamate + GMP + 2 H+ + Diphosphate | cytosol | 6.3.5.2 | ECs3369 | -

Genes: ECs1603, ECs5153, ECs4929, ECs0584, ECs0585, ECs3640, ECs5221, ECs5222, ECs1029, ECs1440, ECs3362, ECs2559, ECs3196, ECs0108, ECs3369, ECs3370, ECs1854, ECs4517, ECs3338, ECs3423, ECs4928, ECs3361